Flux distribution for P
Inactivation of Isocitrate Lyase Leads to Increased Production of Medium-Chain-Length Poly(3-Hydroxyalkanoates) in Pseudomonas putida. Stefan Klinke, et al. Appl Environ Microbiol. 2000 Mar;66(3):909-913. PMC91921, FIG. 1

Flux distribution for P. putida KT217 during exponential growth on gluconate. The flux values (values in boxes) are expressed as percentages of the specific gluconate uptake rate. It is thought that malic enzyme uses NAD as a cofactor. Gluconeogenetic reactions and the nonoxidative branch of the pentose phosphate cycle are not shown. Abbreviations: EDP, Entner-Doudoroff pathway; EMP, glycolysis; FS, fatty acid biosynthesis; GC, glyoxylate cycle; GNG, gluconeogenesis; PPC, pentose phosphate cycle; TCC, citric acid cycle; A, phosphoenolpyruvate carboxylase; B, malic enzyme; C, pyruvate dehydrogenase; D, malate synthase; E, isocitrate lyase; F, isocitrate dehydrogenase; G, 2-oxoglutarate synthase; T3P, triose 3-phosphate; PEP, phosphoenolpyruvate; PYR, pyruvate; ACoA, acetyl-CoA; OAA, oxaloacetate; GLY, glyoxylate; ICI, isocitrate; SUC, succinate; MAL, malate. FADH2 is treated like NADH.
